MNXR148330: beta-lactamase

Reaction: beta-Lactam (MNXM726582) + H2O (WATER) = Substituted beta-amino acid (MNXM740674)
Not balanced or not checked.
EC numbers: 3.5.2.6 (beta-lactamase)

The same reaction in each source database:
- SABIO-RK 3503: H2O + beta-Lactam = Substituted beta-amino acid
